probable two-component sensor (PA3206)

Organism: Pseudomonas aeruginosa PAO1
Location: Cytoplasmic Membrane
General function: signal transduction, phosphorylation
Specific function: phosphorelay sensor kinase activity, signal transducer activity, transferase activity, transferring phosphorus-containing groups